Reactions and enzymes of one metabolic pathway
- anthranilate synthase (EC 4.1.3.27) [Saccharomyces cerevisiae S288C TRP2, TRP3; Escherichia coli K-12 trpE, trpGD; Arabidopsis thaliana ASB1, ASB2, ASA1, ASA2; Bacillus subtilis subsp. subtilis str. 168 pabA, trpE]: chorismate + L-glutamine = anthranilate + pyruvate + L-glutamate
   note: natural substrates
   ids: KEGG R00986; MetaCyc ANTHRANSYN-RXN; SABIO-RK 1280; BRENDA BR3373
- anthranilate N-methyltransferase (EC 2.1.1.111): S-adenosyl-L-methionine + anthranilate = S-adenosyl-L-homocysteine + N-methylanthranilate
   note: natural substrates
   ids: KEGG R00984; MetaCyc ANTHRANILATE-N-METHYLTRANSFERASE-RXN; BRENDA BR43871
- acridone synthase (EC 2.3.1.159): 3 malonyl-CoA + N-methylanthraniloyl-CoA = 4 CoA + 1,3-dihydroxy-N-methylacridone + 3 CO2 + H2O
   note: natural substrates
   ids: KEGG R07250; MetaCyc 2.3.1.159-RXN; SABIO-RK 9042; BRENDA BR44008
-  (EC 6.2.1); anthranilate-CoA ligase (EC 6.2.1.32): ATP + N-Methylanthranilate + CoA <=> AMP + Diphosphate + N-Methylanthraniloyl-CoA
   note: natural substrates
   ids: KEGG R07416; MetaCyc RXN-9504
Gene names in square brackets are Swiss-Prot proteins with that EC number.

Pathway: acridone alkaloid biosynthesis (MetaCyc pathway; reactions matched in BKMS-react)